Disease: Pallister-Hall syndrome
KEGG disease H00502
Category: Congenital malformation

Pallister-Hall syndrome (PHS) is characterized by polydactyly, hypothalamic hamartoma, and malformations of other parts of the body. Cases with severe malformations are neonatally lethal. PHS is caused by GLI3 mutations.

## Genes
* (PHS) GLI3 (GLI family zinc finger 3)
* (PHLS) SMO (smoothened, frizzled class receptor)

## Pathways
* Hedgehog signaling pathway (hsa04340)
* cAMP signaling pathway (hsa04024)

## Networks
* HH signaling (nt06501)

## Subgroups
* Pallister-Hall-like syndrome (PHLS)

## Classification
* Human diseases in ICD-11 classification > 20 Developmental anomalies > Multiple developmental anomalies or syndromes > LD2F  Syndromes with multiple structural anomalies, without predominant body system involvement
* Pathway-based classification of diseases > Signal transduction > nt06501  HH signaling

## Cross-references
* ICD-11: LD2F.1Y
* MeSH: D054975
* OMIM: 146510 241800

## References
* Biesecker LG. Pallister-Hall Syndrome GeneReviews (1993)
* Johnston JJ et al. Molecular and clinical analyses of Greig cephalopolysyndactyly and Pallister-Hall syndromes: robust phenotype prediction from the type and position of GLI3 mutations. Am J Hum Genet 76:609-22 (2005) PMID:15739154 [PHS]
* Le TL et al. Bi-allelic Variations of SMO in Humans Cause a Broad Spectrum of Developmental Anomalies Due to Abnormal Hedgehog Signaling. Am J Hum Genet 106:779-792 (2020) PMID:32413283 [PHLS]
